Ccl11: innate immunity interactions
Curated in InnateDB. Organism: Mus musculus.

CCBP2 interacts with Ccl11 (physical association). competition binding, ovary cell line, PMID 9405404
CCR3 interacts with Ccl11 (physical association). competition binding, eosinophil, acute myeloid leukemia cell line, PMID 8642344
Cxcr3 interacts with Ccl11 (physical association). competition binding, pre-B cell, PMID 10556837